Reaction: H2O + L-Glutamic acid gamma-(7-amido-4-methylcoumarin) <-> L-Glutamate + 7-Amino-4-methylcoumarin (SABIO-RK)

Bitis gabonica rhinoceros: glutamyl aminopeptidase (EC 3.4.11.7), D3UW23. Source: Purification and functional characterisation of rhiminopeptidase A, a novel aminopeptidase from the venom of Bitis gabonica rhinoceros (PMID 20706583).
  L-Glutamic acid gamma-(7-amido-4-methylcoumarin) + H2O => 7-Amino-4-methylcoumarin + L-Glutamate; tissue venom; cofactor Ca2+; rate law Michaelis-Menten; 37 °C; Km(L-Glutamic acid gamma-(7-amido-4-methylcoumarin)) 0.000703 ± 2.5e-05 M, kcat/Km(L-Glutamic acid gamma-(7-amido-4-methylcoumarin)) 8.97e+07 ± 1.2e+06 M^-1 s^-1, concentration(Ca2+) 0.0012 M, kcat 63.1 ± 2.7 s^-1
  H2O + L-Glutamic acid gamma-(7-amido-4-methylcoumarin) => L-Glutamate + 7-Amino-4-methylcoumarin; tissue venom; rate law Michaelis-Menten; 37 °C; Km(L-Glutamic acid gamma-(7-amido-4-methylcoumarin)) 0.002235 ± 8.9e-05 M, kcat 25.2 ± 1.9 s^-1, kcat/Km(L-Glutamic acid gamma-(7-amido-4-methylcoumarin)) 1.13e+07 ± 8e+05 M^-1 s^-1